Kinetic measurements of one enzymatic reaction
Rattus norvegicus: gluconolactonase (EC 3.1.1.17).
  forward direction; pH 7.55, 25 °C; concentration(L-Gulono-1,4-lactone) 0 to 0.06 M, Km(L-Gulono-1,4-lactone) 0.06 M

Reaction: H2O + L-Gulono-1,4-lactone <-> Unknown (SABIO-RK)